ERP29: innate immunity interactions
Curated in InnateDB. Organism: Homo sapiens.

IL7R interacts with ERP29 (physical association). anti bait coimmunoprecipitation, CD4-positive helper T cell, PMID 20167604